Proliferation, Cell proliferation in the absence of cytotoxicity leads to Hyperplasia, Hyperplasia
Key event relationship 69, AOP-Wiki
Upstream event: Proliferation, Cell proliferation in the absence of cytotoxicity
Downstream event: Hyperplasia, Hyperplasia

Part of:
- Uncharacterized liver damage leading to hepatocellular carcinoma (AOP 1)